# BECN1
Type: protein
Organism: Homo sapiens
Identifier: Q14457
Protein name: Beclin-1

Curated causal relations that act on it:
AMBRA1 (Activating molecule in BECN1-regulated autophagy protein 1) up-regulates the activity of BECN1 by binding.
  Evidence (PMID 17589504; Homo sapiens): Here we show that Ambra1 (activating molecule in Beclin1-regulated autophagy), a large, previously unknown protein bearing a WD40 domain at its amino terminus, regulates autophagy and has a crucial role in embryogenesis. We found that Ambra1 is a positive regulator of the Becn1-dependent programme of autophagy
  Evidence (PMID 20921139; Homo sapiens, fibrosarcoma cell): we show that the BECLIN 1-VPS34 complex is tethered to the cytoskeleton through an interaction between the BECLIN 1-interacting protein AMBRA1 and dynein light chains 1/2.

GOPC (Golgi-associated PDZ and coiled-coil motif-containing protein) up-regulates BECN1 by binding.
  Evidence (PMID 21311563; Homo sapiens): Npist binds beclin 1 by a ccd

PIK3C3 (Phosphatidylinositol 3-kinase catalytic subunit type 3) up-regulates the activity of BECN1 by binding.
  Evidence (PMID 19270693; Mus musculus): The beclin 1-vps34 interaction regulates autophagy.

SH3GLB1 (Endophilin-B1) up-regulates BECN1 by binding.
  Evidence (PMID 21311563; Homo sapiens): Bif-1 forms a complex with beclin1 through uvrag and promotes the activation of the class iii pi3 kinase, vps34, in mammalian cells.

UVRAG (UV radiation resistance-associated gene protein) up-regulates the activity of BECN1 by binding.
  Evidence (PMID 17106237; Homo sapiens, HeLa cell): UVRAG interacts with Beclin 1, leading to activation of autophagy and thereof inhibition of tumorigenesis.
  Evidence (PMID 21311563; Homo sapiens): Beclin 1, the mammalian orthologue of yeast Atg6, has a central role in autophagy, a process of programmed cell survival, which is increased during periods of cell stress and extinguished during the cell cycle. It interacts with several cofactors (Atg14L, UVRAG, Bif-1, Rubicon, Ambra1, HMGB1, nPIST, VMP1, SLAM, IP(3)R, PINK and survivin) to regulate the lipid kinase Vps-34 protein and promote formation of Beclin 1-Vps34-Vps15 core complexes

USP10 (Ubiquitin carboxyl-terminal hydrolase 10) stabilizes BECN1 by deubiquitination; target in Vps34 Complex I.
  Evidence (PMID 21962518; Homo sapiens, HEK-293T cell): Similarly, the overexpression of USP13 reduced the levels of ubiquitinated Beclin1 which was inhibited by spautin-1 (Figure 4E)

USP13 (Ubiquitin carboxyl-terminal hydrolase 13) stabilizes BECN1 by deubiquitination; target in Vps34 Complex I.
  Evidence (PMID 21962518; Homo sapiens, HEK-293T cell): Similarly, the overexpression of USP13 reduced the levels of ubiquitinated Beclin1 which was inhibited by spautin-1 (Figure 4E)

CHEK2 (Serine/threonine-protein kinase Chk2) up-regulates the activity of BECN1 by phosphorylation at Ser93 (ARMMSTEsANSFTLI), Ser90 (IPPARMMsTESANSF).
  Evidence (PMID 32187724; Homo sapiens, NCI-H1299 cell): We report that CHK2 binds to and phosphorylates Beclin 1 at Ser90/Ser93, thereby impairing Beclin 1-Bcl-2 autophagy-regulatory complex formation in a ROS-dependent fashion. CHK2 binds to and phosphorylates Beclin 1 at Ser90/Ser93, promoting autophagy via Beclin 1 release from Bcl‐2 sequestration

DAPK1 (Death-associated protein kinase 1) up-regulates BECN1 by phosphorylation at Thr119 (LSRRLKVtGDLFDIM).
  Evidence (PMID 19395874; Homo sapiens): We found that DAPk phosphorylates Beclin 1 on T119, a critical residue within its BH3 domain, and thus promotes Beclin 1 dissociation from Bcl-X(L) and autophagy induction. Here we report that T119 phosphorylation also reduces the interaction between Beclin 1 and Bcl-2, in line with the high degree of structural homology between the BH3 binding pockets of Bcl-2 and Bcl-X(L) proteins.
  Evidence (PMID 19180116; Homo sapiens, HEK-293 cell): The activated form of DAPK triggers autophagy in a beclin-1-dependent manner. DAPK phosphorylates beclin 1 on Thr 119 located at a crucial position within its BH3 domain, and thus promotes the dissociation of beclin 1 from Bcl-XL and the induction of autophagy.

JAK2 (Tyrosine-protein kinase JAK2) up-regulates the quantity of BECN1 by phosphorylation at Tyr333 (QRYRLVPyGNHSYLE).
  Evidence (PMID 34131122; Homo sapiens): Importantly, JAK2 knockdown significantly abolished the increased levels of p-BECN1 (Y333) induced by IL-6 stimulation in both SW48 and LoVo cells (Fig. 3k and Supplementary Fig. 4f). Taken together, these data indicate that JAK2 specifically phosphorylates BECN1 at Y333.

JAK2 (Tyrosine-protein kinase JAK2) up-regulates the activity of BECN1 by phosphorylation at Tyr333 (QRYRLVPyGNHSYLE).
  Evidence (PMID 34131122; Homo sapiens, SW-48 cell): Mechanistically, IL-6 triggers the interaction between JAK2 and BECN1, where JAK2 phosphorylates BECN1 at Y333. We demonstrate that BECN1 Y333 phosphorylation is crucial for BECN1 activation and IL-6-induced autophagy by regulating PI3KC3 complex formation.

MAPKAPK2 (MAP kinase-activated protein kinase 2) up-regulates the activity of BECN1 by phosphorylation at Ser90 (IPPARMMsTESANSF).
  Evidence (PMID 25693418; Homo sapiens): Beclin 1 S90 is phosphorylated by MAPKAPK2 (MK2) and MAPKAPK3 (MK3).

MAPKAPK3 (MAP kinase-activated protein kinase 3) up-regulates the activity of BECN1 by phosphorylation at Ser90 (IPPARMMsTESANSF).
  Evidence (PMID 25693418; Homo sapiens): Taken together, these data indicate that MK2 and MK3 directly phosphorylate Beclin 1 S90 in vitro, and that MK2 like kinase activity also mediates starvation induced Beclin 1 S90 phosphorylation in cultured cells.

ROCK1 (Rho-associated protein kinase 1) up-regulates the activity of BECN1 by phosphorylation at Thr119 (LSRRLKVtGDLFDIM).
  Evidence (PMID 23877263; Homo sapiens): Beclin1 is phosphorylated by ROCK1 at T119.

STK4 (Serine/threonine-protein kinase 4) up-regulates the activity of BECN1 by phosphorylation at Thr108 (GEASDGGtMENLSRR).
  Evidence (PMID 24141421; Homo sapiens): These results suggest that Mst1 directly stimulates interaction between Beclin1 and Bcl-2. We here demonstrate that Mst1-induced phosphorylation of Beclin1 in its BH3 domain at Thr 108 promotes binding of Beclin1 with Bcl-2/Bcl-xL.

STYK1 (Tyrosine-protein kinase STYK1) up-regulates the activity of BECN1 by phosphorylation at Ser90 (IPPARMMsTESANSF).
  Evidence (PMID 31696776; Homo sapiens, HEK-293 cell): We also demonstrated that STYK1 elevated the serine phosphorylation of BECN1, thereby decreasing the interaction between BECN1 and BCL2.  The results indicated that the level of BECN1 S90 phosphorylation significantly increased after STYK1 overexpression, but not STYK1K147R mutant. STYK1 promotes autophagy through enhancing the assembly of autophagy-specific class III phosphatidylinositol 3-kinase complex I

ULK1 (Serine/threonine-protein kinase ULK1) up-regulates the activity of BECN1 by phosphorylation.
  Evidence (PMID 29671878; Homo sapiens): In the nucleation step of autophagy, The ULK1 complex phosphorylates and activates the Beclin-1-VPS34 complex.

ACSS2 (Acetyl-coenzyme A synthetase, cytoplasmic) increases the expression of BECN1 by transcriptional regulation.
  Evidence (PMID 28552616): As expected, we found that glucose deprivation induced the binding of TFEB (Figure S4C) and ACSS2 (Figure S4D) to the promoter regions of MAP1LC3B, ATG3, and WIPI-1 as well as mRNA (Figure 3H) and protein (Figure 3I) expression of these genes;

ADNP (Activity-dependent neuroprotector homeobox protein) increases the expression of BECN1 by transcriptional regulation (indirect).
  Evidence (PMID 24365867; Rattus norvegicus): Here, we show for the first time that hippocampal ADNP deficiency paralleled reduced beclin1 expression which, in turn, parallels increased tauopathy and cell death. We now show that ADNP directly interacts with LC3B, implicating the requirement of a healthy ADNP system for the apoptotic/autophagy processes.

SIRT5 (NAD-dependent protein deacylase sirtuin-5, mitochondrial) increases the expression of BECN1 by transcriptional regulation (indirect).
  Evidence (PMID 31608237; Homo sapiens): In SIRT5 silenced Mero-14 cells, beclin-1 protein levels were downregulated upon rotenone and resveratrol treatment. In summary, in most cases, where significant effects were detected, SIRT1, SIRT3, and SIRT5 had positive effects on beclin1 and LC3II/LC3I ratio

TFEB (Transcription factor EB) increases the expression of BECN1 by transcriptional regulation.
  Evidence (PMID 28552616): As expected, we found that glucose deprivation induced the binding of TFEB (Figure S4C) and ACSS2 (Figure S4D) to the promoter regions of MAP1LC3B, ATG3, and WIPI-1 as well as mRNA (Figure 3H) and protein (Figure 3I) expression of these genes;

NEDD4 (E3 ubiquitin-protein ligase NEDD4) stabilizes BECN1 by ubiquitination.
  Evidence (PMID 29251248; Homo sapiens): BECN1 stability was increased by NEDD4 via K6 and K27 ubiquitination during autophagy induction, thereby promoting autophagy activation. Further, NEDD4 mediated K6- and K27- linkage ubiquitination of BECN1, leading to elevated stability of BECN1 and increased autophagy.

BCL2 (Apoptosis regulator Bcl-2) down-regulates BECN1 by binding.
  Evidence (PMID 17446862; Homo sapiens): In mammalian cells, the antiapoptotic protein, bcl-2, binds to beclin 1 during nonstarvation conditions and inhibits its autophagy function.
  Evidence (PMID 17643073; Homo sapiens): In mammalian cells, the antiapoptotic protein, bcl-2, binds to beclin 1 during nonstarvation conditions and inhibits its autophagy function.
  Evidence (PMID 18570871; Homo sapiens): In mammalian cells, the antiapoptotic protein, bcl-2, binds to beclin 1 during nonstarvation conditions and inhibits its autophagy function.

BCL2L1 (Bcl-2-like protein 1) down-regulates BECN1 by binding.
  Evidence (PMID 17446862; Homo sapiens): The anti-apoptotic proteins bcl-2 and bcl-x(l) bind and inhibit beclin-1, an essential mediator of autophagy.

KLHL20 (Kelch-like protein 20) destabilizes BECN1 by binding.
  Evidence (PMID 26687681; Homo sapiens, HEK-293 cell): Cul3-KLHL20 Ubiquitin Ligase Governs the Turnover of ULK1 and VPS34 Complexes to Control Autophagy Termination. KLHL20 promotes ubiquitination of phagophore-residing VPS34 and Beclin-1

AKT1 (RAC-alpha serine/threonine-protein kinase) down-regulates the activity of BECN1 by phosphorylation at Ser295 (FRLGRLPsVPVEWNE), Ser234 (AQYQREYsEFKRQQL).
  Evidence (PMID 31852899; Homo sapiens): In addition, pharmacological inhibition of AKT1 enhanced BECN1 stability in both assays, leaving about twice the amount of BECN1 at 90 min compared to control (Fig. 4i–l). The oncogenic kinase AKT1 phosphorylates BECN1 at positions S234, S295, which leads to sequestration of this peripheral membrane binding protein7 to the cytoskeleton with the result of inhibition of autophagy8.
  Evidence (PMID 31852899; Homo sapiens): In addition, pharmacological inhibition of AKT1 enhanced BECN1 stability in both assays, leaving about twice the amount of BECN1 at 90 min compared to control (Fig. 4i–l). The oncogenic kinase AKT1 phosphorylates BECN1 at positions S234, S295, which leads to sequestration of this peripheral membrane binding protein xref to the cytoskeleton with the result of inhibition of autophagy xref .

EGFR (Epidermal growth factor receptor) down-regulates the activity of BECN1 by phosphorylation at Tyr233 (EAQYQREySEFKRQQ).
  Evidence (PMID 24034250; Homo sapiens): The mechanism by which EGFR suppresses Beclin 1 function involves EGFR interaction with two domains (BH3 and ECD) of Beclin 1; EGFR mediated multisite tyrosine phosphorylation of Beclin 1 on residues Y229, Y233 and Y352; and EGFR mediated alterations in the Beclin 1 interactome (increased binding to the negative regulators, Bcl-2 and Rubicon, and decreased binding to the VPS34 lipid kinase). Thus, EGFR signaling suppresses autophagy via its interaction with Beclin 1 during normal mitogenic signaling as well as during aberrant cell proliferation in cancer cells.

Cullin 3-RBX1-Skp1 (complex: RBX1, SKP1, CUL3) destabilizes BECN1 by polyubiquitination.
  Evidence (PMID 26687681; Homo sapiens, HEK-293 cell): Cul3-KLHL20 Ubiquitin Ligase Governs the Turnover of ULK1 and VPS34 Complexes to Control Autophagy Termination. KLHL20 promotes ubiquitination of phagophore-residing VPS34 and Beclin-1

hsa-miR-30d-5p (microRNA) represses the expression of BECN1 by post transcriptional regulation.
  Evidence (PMID 24345332; Homo sapiens, SW-1736 cell): MiR-30d down-regulates beclin 1 expression by directly targeting its 3′-UTR.